3,5-dihydroxyphenylglycine
Rattus norvegicus, Comparative Toxicogenomics Database, MeSH C079215

3,5-dihydroxyphenylglycine results in increased phosphorylation of protein:
- Creb1, Grin1 (PMID 16600209)
- Mapk1, Mapk3 (PMID 35137321)
- Map2 (PMID 15893642)

3,5-dihydroxyphenylglycine results in increased activity of protein:
- Grm1 (PMID 14622174)
- Grm5 (PMID 17179862)

3,5-dihydroxyphenylglycine affects the localization of mRNA:
- Fmr1 (PMID 15028757)

3,5-dihydroxyphenylglycine affects the localization of protein:
- Fmr1 (PMID 15028757)

Interactions in context:
- 6-methyl-2-(phenylethynyl)pyridine inhibits the reaction [N-(4-chloro-2-((1,3-dioxo-1,3-dihydro-2H-isoindol-2-yl)methyl)phenyl)-2-hydroxybenzamide promotes the reaction [3,5-dihydroxyphenylglycine results in increased phosphorylation of CREB1 protein]] (PMID 16600209)
- N-(4-chloro-2-((1,3-dioxo-1,3-dihydro-2H-isoindol-2-yl)methyl)phenyl)-2-hydroxybenzamide promotes the reaction [3,5-dihydroxyphenylglycine results in increased phosphorylation of CREB1 protein] (PMID 16600209)
- 1,2-bis(2-aminophenoxy)ethane N,N,N',N'-tetraacetic acid acetoxymethyl ester inhibits the reaction [3,5-dihydroxyphenylglycine affects the localization of FMR1 mRNA] (PMID 15028757)
- 1,2-bis(2-aminophenoxy)ethane N,N,N',N'-tetraacetic acid acetoxymethyl ester inhibits the reaction [3,5-dihydroxyphenylglycine affects the localization of FMR1 protein] (PMID 15028757)
- Ro 32-0432 inhibits the reaction [3,5-dihydroxyphenylglycine affects the localization of FMR1 mRNA] (PMID 15028757)
- Ro 32-0432 inhibits the reaction [3,5-dihydroxyphenylglycine affects the localization of FMR1 protein] (PMID 15028757)
- 6-methyl-2-(phenylethynyl)pyridine inhibits the reaction [N-(4-chloro-2-((1,3-dioxo-1,3-dihydro-2H-isoindol-2-yl)methyl)phenyl)-2-hydroxybenzamide promotes the reaction [3,5-dihydroxyphenylglycine results in increased phosphorylation of GRIN1 protein]] (PMID 16600209)
- N-(4-chloro-2-((1,3-dioxo-1,3-dihydro-2H-isoindol-2-yl)methyl)phenyl)-2-hydroxybenzamide promotes the reaction [3,5-dihydroxyphenylglycine results in increased phosphorylation of GRIN1 protein] (PMID 16600209)
- 1-(2-(3-(4-methoxyphenyl)propoxy)-4-methoxyphenylethyl)-1H-imidazole inhibits the reaction [3,5-dihydroxyphenylglycine results in increased activity of GRM1 protein] (PMID 14622174)
- 1-(2-(3-(4-methoxyphenyl)propoxy)-4-methoxyphenylethyl)-1H-imidazole inhibits the reaction [[3,5-dihydroxyphenylglycine results in increased activity of GRM1 protein] which results in increased abundance of Calcium] (PMID 14622174)
- 2-aminoethoxydiphenylborane inhibits the reaction [3,5-dihydroxyphenylglycine results in increased activity of GRM1 protein] (PMID 14622174)
- 2-aminoethoxydiphenyl borate inhibits the reaction [[3,5-dihydroxyphenylglycine results in increased activity of GRM1 protein] which results in increased abundance of Calcium] (PMID 14622174)
- [3,5-dihydroxyphenylglycine results in increased activity of GRM1 protein] which results in increased abundance of Calcium (PMID 14622174)
- [3,5-dihydroxyphenylglycine results in increased activity of GRM1 protein] which results in increased phosphorylation of MAP2 protein (PMID 15893642)
- Flufenamic Acid inhibits the reaction [3,5-dihydroxyphenylglycine results in increased activity of GRM1 protein] (PMID 14622174)
- Flufenamic Acid inhibits the reaction [[3,5-dihydroxyphenylglycine results in increased activity of GRM1 protein] which results in increased abundance of Calcium] (PMID 14622174)
- Potassium promotes the reaction [3,5-dihydroxyphenylglycine results in increased activity of GRM1 protein] (PMID 14622174)
- Ruthenium Red inhibits the reaction [3,5-dihydroxyphenylglycine results in increased activity of GRM1 protein] (PMID 14622174)
- Ruthenium Red inhibits the reaction [[3,5-dihydroxyphenylglycine results in increased activity of GRM1 protein] which results in increased abundance of Calcium] (PMID 14622174)
- Sodium promotes the reaction [3,5-dihydroxyphenylglycine results in increased activity of GRM1 protein] (PMID 14622174)
- [3-cyano-N-(1,3-diphenyl-1H-pyrazol-5-yl)benzamide binds to GRM5 protein] promotes the reaction [3,5-dihydroxyphenylglycine binds to and results in increased activity of GRM5 protein] (PMID 15608073)
- 6-methyl-2-(phenylethynyl)pyridine inhibits the reaction [3,5-dihydroxyphenylglycine results in increased activity of GRM5 protein] (PMID 17179862)
- Ammonia inhibits the reaction [3,5-dihydroxyphenylglycine results in increased phosphorylation of MAP2 protein] (PMID 15893642)
- 2-(2-amino-3-methoxyphenyl)-4H-1-benzopyran-4-one inhibits the reaction [Chlordan inhibits the reaction [3,5-dihydroxyphenylglycine results in increased phosphorylation of MAPK1 protein]] (PMID 35137321)
- 6-methyl-2-(phenylethynyl)pyridine inhibits the reaction [N-(4-chloro-2-((1,3-dioxo-1,3-dihydro-2H-isoindol-2-yl)methyl)phenyl)-2-hydroxybenzamide promotes the reaction [3,5-dihydroxyphenylglycine results in increased phosphorylation of MAPK1 protein]] (PMID 16600209)
- Chlordan inhibits the reaction [3,5-dihydroxyphenylglycine results in increased phosphorylation of MAPK1 protein] (PMID 35137321)
- Chlorpyrifos inhibits the reaction [3,5-dihydroxyphenylglycine results in increased phosphorylation of MAPK1 protein] (PMID 35137321)
- O,O-diethyl O-3,5,6-trichloro-2-pyridyl phosphate inhibits the reaction [3,5-dihydroxyphenylglycine results in increased phosphorylation of MAPK1 protein] (PMID 35137321)
- 2-(2-amino-3-methoxyphenyl)-4H-1-benzopyran-4-one inhibits the reaction [Chlordan inhibits the reaction [3,5-dihydroxyphenylglycine results in increased phosphorylation of MAPK3 protein]] (PMID 35137321)
- 6-methyl-2-(phenylethynyl)pyridine inhibits the reaction [N-(4-chloro-2-((1,3-dioxo-1,3-dihydro-2H-isoindol-2-yl)methyl)phenyl)-2-hydroxybenzamide promotes the reaction [3,5-dihydroxyphenylglycine results in increased phosphorylation of MAPK3 protein]] (PMID 16600209)
- Chlordan inhibits the reaction [3,5-dihydroxyphenylglycine results in increased phosphorylation of MAPK3 protein] (PMID 35137321)
- Chlorpyrifos inhibits the reaction [3,5-dihydroxyphenylglycine results in increased phosphorylation of MAPK3 protein] (PMID 35137321)
- O,O-diethyl O-3,5,6-trichloro-2-pyridyl phosphate inhibits the reaction [3,5-dihydroxyphenylglycine results in increased phosphorylation of MAPK3 protein] (PMID 35137321)

Effects on cell and tissue processes:
- 3,5-dihydroxyphenylglycine results in increased activation of protein kinase B activity, in Hippocampus (PMID 35137321)
- Chlordan inhibits the reaction [3,5-dihydroxyphenylglycine results in increased activation of protein kinase B activity], in Hippocampus (PMID 35137321)
- O,O-diethyl O-3,5,6-trichloro-2-pyridyl phosphate inhibits the reaction [3,5-dihydroxyphenylglycine results in increased activation of protein kinase B activity], in Hippocampus (PMID 35137321)
- 3,5-dihydroxyphenylglycine results in increased adenylate cyclase-inhibiting G protein-coupled glutamate receptor signaling pathway, in Hippocampus (PMID 35137321)
- 3,5-dihydroxyphenylglycine results in increased evoked excitatory postsynaptic potential, in CA1 Region, Hippocampal, Pyramidal Cells (PMID 34536444)
- 3,5-dihydroxyphenylglycine results in increased positive regulation of long-term synaptic depression, in Hippocampus (PMID 35137321)
- 3,5-dihydroxyphenylglycine inhibits the reaction [[Oxygen deficiency co-treated with Glucose deficiency] results in increased positive regulation of neuron death], in CA1 Region, Hippocampal (PMID 22639866)
- 3,5-dihydroxyphenylglycine results in increased positive regulation of neuron death, in CA1 Region, Hippocampal (PMID 22639866)
- benzyloxycarbonylvalyl-alanyl-aspartyl fluoromethyl ketone inhibits the reaction [3,5-dihydroxyphenylglycine inhibits the reaction [[Oxygen deficiency co-treated with Glucose deficiency] results in increased positive regulation of neuron death]], in CA1 Region, Hippocampal (PMID 22639866)
- thieno(2,3-c)isoquinolin-5-one inhibits the reaction [3,5-dihydroxyphenylglycine inhibits the reaction [[Oxygen deficiency co-treated with Glucose deficiency] results in increased positive regulation of neuron death]], in CA1 Region, Hippocampal (PMID 22639866)
- 3,5-dihydroxyphenylglycine results in increased positive regulation of translation, in Hippocampus (PMID 35137321)
- Chlordan inhibits the reaction [3,5-dihydroxyphenylglycine results in increased positive regulation of translation], in Hippocampus (PMID 35137321)
- Dieldrin inhibits the reaction [3,5-dihydroxyphenylglycine results in increased positive regulation of translation], in Hippocampus (PMID 35137321)
- Endosulfan inhibits the reaction [3,5-dihydroxyphenylglycine results in increased positive regulation of translation], in Hippocampus (PMID 35137321)
- 3,5-dihydroxyphenylglycine results in increased protein poly-ADP-ribosylation, in Hippocampus (PMID 22639866)
- thieno(2,3-c)isoquinolin-5-one inhibits the reaction [3,5-dihydroxyphenylglycine results in increased protein poly-ADP-ribosylation], in Hippocampus (PMID 22639866)
